Regulon: SoxR regulon
Organism: Shewanella frigidimarina NCIMB 400
Source: RegPrecise 3
Regulator type: Transcription factor
Regulation mode: repressor
Size: 2 genes in 2 operons
Method: comparative genomics reconstruction; positions are relative to the first gene's start codon
Biological process: Superoxide stress response
Effector: Paraquat
Regulator family: MerR
Regulator locus tag: Sfri_1565
Regulog: SoxR - Shewanellaceae

Regulated operons:
Operon soxR
  Site: ACCTAAAGCTAACTTGAGGT at -64 (score 7)
  soxR (Sfri_1565): Redox-sensitive transcriptional activator, MerR family
Operon PF00903
  Site: ACCTCAAGTTAGCTTTAGGT at -57 (score 7)
  PF00903 (Sfri_1566): Glyoxalase/bleomycin resistance protein/dioxygenase
